Tetracenomycin C (cpd04173) in ModelSEED biochemistry

formula C23H20O11, charge 0, mass 472.0; SMILES COC(=O)c1c(OC)cc2cc3c(c(O)c2c1C)C(=O)[C@]1(O)C(=O)C=C(OC)[C@@H](O)[C@]1(O)C3=O; InChIKey ULHJWHCSSAEMLW-UEVCKROQSA-N

Synonyms: methyl (6aR,7S,10aR)-6a,7,10a,12-tetrahydroxy-3,8-dimethoxy-1-methyl-6,10,11-trioxo-6,6a,7,10,10a,11-hexahydrotetracene-2-carboxylate

KEGG C06801; MetaCyc CPD-15533; ChEBI 9470

Formed in:
- Tetracenomycin A2 => Tetracenomycin C (rxn04536, EC 1.-.-.-)
- 2 NADPH + 2 O2 + 2 H+ + Tetracenomycin A2 => H2O + 2 NADP + Tetracenomycin C (rxn39763)
- NADPH + H+ + 4-dehydro-tetracenomycin C <=> NADP + Tetracenomycin C (rxn48499)
- 2 NADH + 2 O2 + 2 H+ + Tetracenomycin A2 => H2O + 2 NAD + Tetracenomycin C (rxn51611)